Organism: Komagataella phaffii (strain GS115 / ATCC 20864) (Yeast) (Pichia pastoris)

Member: Dol-P-Man:Man(5)GlcNAc(2)-PP-Dol alpha-1,3-mannosyltransferase, gene ALG3 (PAS_chr4_0712), UniProt Q6DNA2, EC 2.4.1.258
  an alpha-D-Man-(1->2)-alpha-D-Man-(1->2)-alpha-D-Man-(1->3)-[alpha-D-Man-(1->6)]-beta-D-Man-(1->4)-beta-D-GlcNAc-(1->4)-alpha-D-GlcNAc-diphospho-di-trans,poly-cis-dolichol + a di-trans,poly-cis-dolichyl beta-D-mannosyl phosphate => an alpha-D-Man-(1->2)-alpha-D-Man-(1->2)-alpha-D-Man-(1->3)-[alpha-D-Man-(1->3)-alpha-D-Man-(1->6)]-beta-D-Man-(1->4)-beta-D-GlcNAc-(1->4)-alpha-D-GlcNAc-diphospho-di-trans,poly-cis-dolichol + a di-trans,poly-cis-dolichyl phosphate + H(+) [RHEA:29527] PMID:15033937
  Location: Endoplasmic reticulum membrane; Multi-pass membrane protein
  Function: Dol-P-Man:Man(5)GlcNAc(2)-PP-Dol alpha-1,3-mannosyltransferase that operates in the biosynthetic pathway of dolichol-linked oligosaccharides, the glycan precursors employed in protein asparagine (N)-glycosylation. The assembly of dolichol-linked oligosaccharides begins on the cytosolic side of the endoplasmic reticulum membrane and finishes in its lumen. The sequential addition of sugars to dolichol pyrophosphate produces dolichol-linked oligosaccharides containing fourteen sugars, including two GlcNAcs, nine mannoses and three glucoses. Once assembled, the oligosaccharide is transferred from the lipid to nascent proteins by oligosaccharyltransferases. In the lumen of the endoplasmic reticulum, adds the first dolichyl beta-D-mannosyl phosphate derived mannose in an alpha-1,3 linkage to Man(5)GlcNAc(2)-PP-dolichol to produce Man(6)GlcNAc(2)-PP-dolichol.
  Evidence for the pathway: curator inference (PMID:15033937)

Pathway: protein glycosylation (protein modification) in Komagataella phaffii (strain GS115 / ATCC 20864) (Yeast) (Pichia pastoris).
